VPS9 (SGD:S000004563)
Organism: Saccharomyces cerevisiae S288C
Type: Gene Ontology causal activity model

Annotated activities:
- VPS9 has guanyl-nucleotide exchange factor activity; input VPS21 [direct assay: PMID 10329739, PMID 23612966]
- VPS9 has guanyl-nucleotide exchange factor activity; input YPT53 [direct assay: PMID 23612966]
- VPS9 has guanyl-nucleotide exchange factor activity; input YPT52 [direct assay: PMID 23612966]
- VPS9 acts in vacuole inheritance [mutant phenotype: PMID 1493335]
- VPS9 acts in protein targeting to vacuole [mutant phenotype: PMID 8628304]
- VPS9 acts in Golgi to endosome transport [mutant phenotype: PMID 23612966]
- VPS9 acts in late endosome to vacuole transport via multivesicular body sorting pathway [mutant phenotype: PMID 23612966]
- VPS9 acts in protein localization to endosome [genetic interaction: PMID 23264632]
- VPS9 has ubiquitin binding [direct assay: PMID 12628920]
Other statements:
- VPS9 (located in cytosol) [direct assay: PMID 8628304]
- VPS9 (located in early endosome) [direct assay: PMID 31754649]